capsule polysaccharide biosynthesis locus of Bacteroides fragilis (PUL0499)
============================================================

Experimentally studied polysaccharide utilization locus (dbCAN-PUL).
Substrate: capsule polysaccharide
Direction: biosynthesis
Organism: Bacteroides fragilis
Genome: NC_016776.1, 2482058-2498101
Loci: BF638R_2121-BF638R_2133
Evidence: sequence homology analysis, microscopy
PMID: 20829291
CAZyme families: GT2,GT2,GT101|GT0,GT4,GT2,GT2,GT2
Paper: Twenty-eight divergent polysaccharide loci specifying within- and amongst-strain capsule diversity in three strains of Bacteroides fragilis. 20829291, Microbiology (Reading). 2010 Nov;156(Pt 11):3255-3269. doi: 10.1099/mic.0.042978-0. Epub 2010 Sep 9.

Comparison of the complete genome sequence of Bacteroides fragilis 638R, originally isolated in the USA, was made with two previously sequenced strains isolated in the UK (NCTC 9343) and Japan (YCH46). The presence of 10 loci containing genes associated with polysaccharide (PS) biosynthesis, each including a putative Wzx flippase and Wzy polymerase, was confirmed in all three strains, despite a lack of cross-reactivity between NCTC 9343 and 638R surface PS-specific antibodies by immunolabelling and microscopy. Genomic comparisons revealed an exceptional level of PS biosynthesis locus diversity. Of the 10 divergent PS-associated loci apparent in each strain, none is similar between NCTC 9343 and 638R. YCH46 shares one locus with NCTC 9343, confirmed by mAb labelling, and a second different locus with 638R, making a total of 28 divergent PS biosynthesis loci amongst the three strains. The lack of expression of the phase-variable large capsule (LC) in strain 638R, observed in NCTC 9343, is likely to be due to a point mutation that generates a stop codon within a putative initiating glycosyltransferase, necessary for the expression of the LC in NCTC 9343. Other major sequence differences were observed to arise from different numbers and variety of inserted extra-chromosomal elements, in particular prophages. Extensive horizontal gene transfer has occurred within these strains, despite the presence of a significant number of divergent DNA restriction and modification systems that act to prevent acquisition of foreign DNA. The level of amongst-strain diversity in PS biosynthesis loci is unprecedented.

Genes in order:

BF638R_RS09990, 1-1221 (-): CAZyme, GT2_Glyco_tranf_2_3 + GT2
BF638R_RS09995, 1218-2063 (-): CAZyme, GT2 + GT2_Glycos_transf_2
BF638R_RS10000, 2086-2997 (-): CAZyme, GT101 + GT0
BF638R_RS24380, 2994-4178 (-): CAZyme, GT4
BF638R_RS10010, 5258-6712 (-): transporter, TC 2.A.66.2.23
BF638R_RS10015, 6924-7874 (-): CAZyme, GT2 + GT2_Glycos_transf_2
BF638R_RS10020, 8123-8455 (-)
BF638R_RS10025, 8515-8802 (+)
BF638R_RS24385, 8928-9119 (+)
BF638R_RS10030, 9365-10585 (-): CAZyme, GT2_Glyco_tranf_2_3 + GT2
BF638R_RS10035, 10800-11690 (-): CAZyme, GT2 + GT2_Glycos_transf_2
BF638R_RS10040, 11736-13073 (-)
BF638R_RS10045, 13066-15282 (-)
BF638R_RS10050, 15295-16044 (-)